Regulon: ykoK regulon
Species: Lactobacillus rhamnosus GG
Database: RegPrecise 3
Biological process: Magnesium homeostasis
Effector: Magnesium ion, (Mg2+)
Regulator family: RF00380
Regulog: ykoK - Lactobacillaceae
Regulator type: RNA regulatory element
Size: 1 genes in 1 operons
Method: comparative genomics reconstruction; positions are relative to the first gene's start codon

Regulated operons:
- COG0474. Element: GTGCTTTCCGTTAGG... at -376 (score 126.1). Genes: COG0474 (LGG_01319): Na+/K+ ATPase alpha subunit.
